Pathway figure: Sweet Taste Signaling: The Core Pathways and Regulatory Mechanisms
Paper: Sweet Taste Signaling: The Core Pathways and Regulatory Mechanisms. Sunil Kumar Sukumaran, et al. Int J Mol Sci. 2022 Aug;23(15):8225. PMC9329783, F1
Text mining of the figure suggests these Homo sapiens genes: PLCB2, TRPM5, CALHM1

Caption: T1R2 + T1R3-dependent and -independent sweet taste signaling pathways. TAS1R2 + TAS1R3 is the primary sweet taste receptor that can bind to all known classes of sweet taste stimuli to activate the inositol 3-phosphate signaling pathway (left). This pathway triggers the release of calcium from the endoplasmic reticulum, which leads to opening of the monovalent cation-selective TRPM5 channel, which causes membrane depolarization by allowing the influx of sodium ions. Depolarization and elevated levels of calcium cause ATP release through the large pore channel formed by CALHM1 and CALHM3. The KATP- and SGLT1 pathways, on the other hand, are selective for caloric sugars in the monosaccharide form (right). Complex starch is broken down into maltose by salivary amylase in the mouth. Maltose and other dietary disaccharides such as sucrose are broken down into monosaccharides by maltase and sucrase. Cotransport of sodium and glucose by SGLT1 induces membrane depolarization, while the KATPpathway requires catabolism of glucose to generate ATP through glycolysis, tricarboxylic acid cycle, and the electron transport chain, which then inhibits the KATP channel, triggering membrane depolarization.
